ycdB
Bacillus subtilis 168, DBTBS 4.1

Genes
Genes Synonyms Direction Genome position Function COG ID
ycdB
+ 300830..302248 COG3227E

Operon evidence: Northern blotting (1.8 kb transcript); upstream gene is on the opposite strand
Reference: BSORF

Promoters

No Data

Terminator

Terminator sequence Absolute position Position from stop codon Free energy [kcal/mol] Downstream of
AAAAGGACCTTTCTTCACTTTAAATGAAGAAAGGTCTTTTTATATAATAAA
     >>>>>>>>>>>>       <<<<<<<<<<<<
302346..302376
98..128
-19.4
ycdB
